Type: protein
Organism: Homo sapiens

Targets:
1. [this protein] up-regulates ADCYAP1R1 by binding. PMID 8703026
2. [this protein] up-regulates VIPR1 by binding. PMID 11897681

Regulator: ADCYAP1
Identifier: P18509
Protein name: Pituitary adenylate cyclase-activating polypeptide